BGLF4+RPS27A
Organism: Homo sapiens
Identifier: complex of P13288_P62979

Regulation collected from pathway and interaction resources:
- ADRM1+PSMA1+PSMA2+PSMA3+PSMA4+PSMA5+PSMA6+PSMA7+PSMB1+PSMB2+PSMB3+PSMB4+PSMB5+PSMB6+PSMB7+PSMC1+PSMC2+PSMC3+PSMC4+PSMC5+PSMC6+PSMD1+PSMD11+PSMD12+PSMD13+PSMD14+PSMD2+PSMD3+PSMD4+PSMD6+PSMD7+PSMD8+SEM1 complex inhibits BGLF4+RPS27A [SIGNOR; PMID 15571818]